Pathway: protoporphyrin-IX biosynthesis
Organism: Dinoroseobacter shibae (strain DSM 16493 / NCIMB 14021 / DFL 12)

Class: Porphyrin-containing compound metabolism

Sub-pathway: coproporphyrinogen-III from 5-aminolevulinate
Step 4 of 4: Uroporphyrinogen decarboxylase, gene hemE (Dshi_2705), UniProt A8LIJ7, EC 4.1.1.37
  uroporphyrinogen III + 4 H(+) = coproporphyrinogen III + 4 CO2 [RHEA:19865]
  Location: Cytoplasm
  Function: Catalyzes the decarboxylation of four acetate groups of uroporphyrinogen-III to yield coproporphyrinogen-III.
  Evidence for the pathway: by sequence model
